MNXR136347: fatty-acid--CoA ligase (Iso-C14:0)

Reaction: diphosphate (MNXM11) + AMP (MNXM728294) + Iso-C14:0 CoA (MNXM8749) = fa1 (MNXM3990) + ATP (MNXM3) + CoA (MNXM727276)
Not balanced or not checked.
Compounds:
- diphosphate (MNXM11; chebi:33019), HO7P2, charge -3, SMILES [H]OP(=O)([O-])OP(=O)([O-])[O-]
- AMP (MNXM728294; chebi:456215), C10H12N5O7P, charge -2, SMILES NC1=NC=NC2=C1N=CN2[C@@H]1O[C@H](COP(=O)([O-])[O-])[C@@H](O)[C@H]1O
- Iso-C14:0 CoA (MNXM8749; seedM:cpd15803)
- fa1 (MNXM3990; seedM:cpd11430)
- ATP (MNXM3; chebi:30616), C10H12N5O13P3, charge -4, SMILES NC1=NC=NC2=C1N=CN2[C@@H]1O[C@H](COP(=O)([O-])OP(=O)([O-])OP(=O)([O-])[O-])[C@@H](O)[C@H]1O
- CoA (MNXM727276; chebi:57287), C21H32N7O16P3S, charge -4, SMILES CC(C)(COP(=O)([O-])OP(=O)([O-])OC[C@H]1O[C@@H](N2C=NC3=C2N=CN=C3N)[C@H](O)[C@@H]1OP(=O)([O-])[O-])[C@@H](O)C(=O)NCCC(=O)NCCS
EC numbers: 6.2.1.3 (long-chain-fatty-acid--CoA ligase)

The same reaction in each source database:
- ModelSEED rxn10404 (fatty-acid--CoA ligase (Iso-C14:0); FACOAL140(ISO)): ATP + CoA + fa1 = PPi + AMP + Iso-C14:0 CoA
